Regulon: TPP regulon
Species: Psychrobacter sp. PRwf-1
Database: RegPrecise 3
Biological process: Thiamine biosynthesis
Effector: Thiamine pyrophosphate
Regulator family: RF00059
Regulog: TPP - Moraxellaceae
Regulator type: RNA regulatory element
Size: 4 genes in 2 operons
Method: comparative genomics reconstruction; positions are relative to the first gene's start codon

Regulated operons:
- thiM-thiE-thiD. Element: TAAGTTATCACAGGG... at -191 (score 69.1). Genes: thiM (PsycPRwf_0830): Hydroxyethylthiazole kinase (EC 2.7.1.50); thiE (PsycPRwf_0829): Thiamin-phosphate pyrophosphorylase (EC 2.5.1.3); thiD (PsycPRwf_0828): Phosphomethylpyrimidine kinase (EC 2.7.4.7).
- thiC. Element: ATTAAGACTCGGGGT... at -426 (score 61.5). Genes: thiC (PsycPRwf_2272): Thiamine biosynthesis protein ThiC.
